EC 2.6.1.59: dTDP-4-amino-4,6-dideoxygalactose transaminase

Other names: dTDP-4-amino-4,6-dideoxygalactose aminotransferase
Class: Transferases (EC 2.-.-.-) > Transferring nitrogenous groups (EC 2.6.-.-) > Transaminases (EC 2.6.1.-)
Reaction catalysed:
- dTDP-4-amino-4,6-dideoxy-alpha-D-galactose + 2-oxoglutarate = dTDP-4-dehydro-6-deoxy-alpha-D-glucose + L-glutamate
Rhea reactions: dTDP-4-amino-4,6-dideoxy-alpha-D-galactose + 2-oxoglutarate = dTDP-4-dehydro-6-deoxy-alpha-D-glucose + L-glutamate (RHEA:10368)
Cofactors recorded on its proteins: pyridoxal 5'-phosphate (1)
Pathways recorded on its proteins:
- Bacterial outer membrane biogenesis; enterobacterial common antigen biosynthesis (1)

Swiss-Prot proteins (1 in 1 organisms):
- Escherichia coli (strain K12): wecE (P27833)
